Ortholog: 1-phosphatidylinositol-3-phosphate 5-kinase
KEGG ortholog K00921
Symbol: PIKFYVE, FAB1
EC: 2.7.1.150

Reactions catalysed
  ATP + 1-Phosphatidyl-1D-myo-inositol 3-phosphate <=> ADP + 1-Phosphatidyl-1D-myo-inositol 3,5-bisphosphate (R05802)
  ATP + 1-Phosphatidyl-D-myo-inositol <=> ADP + 1-Phosphatidyl-1D-myo-inositol 5-phosphate (R10951)

Pathways
  Inositol phosphate metabolism (map00562)
  Metabolic pathways (map01100)
  Phosphatidylinositol signaling system (map04070)
  Lysosome (map04142)
  Phagosome (map04145)
  Regulation of actin cytoskeleton (map04810)

Diseases
  Corneal fleck dystrophy (H00957)

Functional classification
  KEGG Orthology (KO) > Brite Hierarchies > Protein families: genetic information processing > Membrane trafficking
  Enzymes > 2. Transferases > 2.7  Transferring phosphorus-containing groups > 2.7.1  Phosphotransferases with an alcohol group as acceptor > 2.7.1.150  1-phosphatidylinositol-3-phosphate 5-kinase
  Membrane trafficking > Endocytosis > Macropinocytosis > Kinases
  Membrane trafficking > Endosome - Golgi transport > Others > Others

Genes in model organisms
  Homo sapiens (human): PIKFYVE
  Mus musculus (house mouse): Pikfyve
  Drosophila melanogaster (fruit fly): fab1
  Saccharomyces cerevisiae (budding yeast): FAB1
  Arabidopsis thaliana (thale cress): FAB1D, FAB1C, FAB1B, FAB1A
  Rattus norvegicus (rat): Pikfyve
  Danio rerio (zebrafish): pikfyve
  Schizosaccharomyces pombe (fission yeast): fab1
  Oryza sativa japonica (Japanese rice): 4333051, 4337509, 4340685, 4344440, 4345628, 4345725, 4347005, 9269751

Cross-references
  GO: 0000285

References
  Shisheva A. PIKfyve: Partners, significance, debates and paradoxes. Cell Biol Int 32:591-604 (2008) doi:10.1016/j.cellbi.2008.01.006
  Sbrissa D et al. Phosphatidylinositol 5-phosphate biosynthesis is linked to PIKfyve and is involved in osmotic response pathway in mammalian cells. J Biol Chem 277:47276-84 (2002) doi:10.1074/jbc.M207576200
